Relations of Homo sapiens NUDT12 in KEGG, through Pathway Commons
Pathway Commons derived these pairs by rule from the database's reactions. Any PMIDs belong to those reactions, and may not test the pair.

NUDT12 catalyses a step that follows the step catalysed by CA1.
NUDT12 catalyses a step that precedes the step catalysed by ACSL4 [PMID 3741411, 6884990, 10884298, 12239217, 12543708, 15026425 and 1 more]; ACSM5; ACSS2 [PMID 3741411, 6884990, 10843999, 10884298, 12239217, 12543708 and 2 more]; ADK; ADPGK; ASNS; ASS1; CARNS1; DCK; FBP1; GMPS; HLCS; LIPT1; NME1; NME1-NME2; NME2; NME3; NME4; NME5; NME6; NME7; PAPSS2; PKLR; PKM; PPCS.
NUDT12 catalyses a step that precedes the step catalysed by SEPHS1; SLC27A5 [PMID 3741411, 6884990, 10884298, 12239217, 12543708, 15026425 and 4 more].